S-adenosyl-L-methionine:L-histidine N-methyltransferase
KEGG reaction R01159

Equation:
L-Histidine + S-Adenosyl-L-methionine <=> N(pi)-Methyl-L-histidine + S-Adenosyl-L-homocysteine

Compounds:
* S-Adenosyl-L-methionine (C00019, C15H22N6O5S)
* S-Adenosyl-L-homocysteine (C00021, C14H20N6O5S)
* L-Histidine (C00135, C6H9N3O2)
* N(pi)-Methyl-L-histidine (C01152, C7H11N3O2)

Substrate-product pairs:
* S-Adenosyl-L-methionine / S-Adenosyl-L-homocysteine (RC00003)
* L-Histidine / N(pi)-Methyl-L-histidine (RC00333)

Pathways:
* Histidine metabolism (map00340)
* Metabolic pathways (map01100)

Enzymes:
* (EC 2.1.1.-)
